# ITGA4
Organism: Homo sapiens
Identifier: P13612
Protein name: Integrin alpha-4

Regulation collected from pathway and interaction resources:
- PRKACA (cAMP-dependent protein kinase catalytic subunit alpha) activates ITGA4 [Adhesome, HPRD, HPRD-phos, PhosphoPoint, PhosphoSite, SIGNOR, Wang, iPTMnet, phosphoELM; PMID 11533025, 18578522, 18707149, 20166139, 12837751, 17603879, 18583710, 19401330, 21224395, 23979717, 31562188]
- MADCAM1 (Mucosal addressin cell adhesion molecule 1) activates ITGA4 [CellTalkDB, Fantom5, HPMR, HPRD, KEGG, Ramilowski2015, STRING, Wang, connectomeDB2020, iTALK; PMID 10702270, 12100519, 15958805, 7687523, 8600538, 9873398]
- FN1 (Fibronectin) activates ITGA4 [CellTalkDB, Fantom5, HPMR, HPRD, Lit-BM-17, Ramilowski2015, STRING, Wang, connectomeDB2020, iTALK; PMID 9842903, 11010812, 9117345, 19738201]
- VCAM1 (Vascular cell adhesion protein 1) activates ITGA4 [BioGRID, CellTalkDB, Fantom5, HPMR, Lit-BM-17, Ramilowski2015, STRING, UniProt, Wang, connectomeDB2020, iTALK; PMID 22623428, 11751331, 19738201]
- MDK (Midkine) acts on ITGA4 [CellTalkDB, Fantom5, STRING, connectomeDB2020, iTALK; PMID 32196115, 15466886]
- ADAM11 (Disintegrin and metalloproteinase domain-containing protein 11) acts on ITGA4 [connectomeDB2020; PMID 28913673]
- ADAM23 (Disintegrin and metalloproteinase domain-containing protein 23) acts on ITGA4 [connectomeDB2020; PMID 28913673]
- ADAM28 (Disintegrin and metalloproteinase domain-containing protein 28) acts on ITGA4 [CellTalkDB, Fantom5, HPRD, Ramilowski2015, connectomeDB2020, iTALK; PMID 11724793]
- ADAM29 (Disintegrin and metalloproteinase domain-containing protein 29) acts on ITGA4 [connectomeDB2020; PMID 28913673]
- ADAM7 (Disintegrin and metalloproteinase domain-containing protein 7) acts on ITGA4 [connectomeDB2020; PMID 15504110]
- CD14 (Monocyte differentiation antigen CD14) acts on ITGA4 [CellTalkDB, Cellinker, Fantom5, Ramilowski2015, connectomeDB2020, iTALK, talklr; PMID 17274987]
- CSK (Tyrosine-protein kinase CSK) activates ITGA4 [Adhesome; PMID 10592173]
- CXCL12 (Stromal cell-derived factor 1) acts on ITGA4 [connectomeDB2020; PMID 29301984]
- F13A1 (Coagulation factor XIII A chain) acts on ITGA4 [CellTalkDB, Cellinker, Fantom5, Ramilowski2015, STRING, connectomeDB2020, iTALK; PMID 10816592]
- ICAM4 (Intercellular adhesion molecule 4) acts on ITGA4 [CellTalkDB, Cellinker, Fantom5, HPRD, Ramilowski2015, connectomeDB2020, iTALK; PMID 11435317]
- MIA (Melanoma-derived growth regulatory protein) acts on ITGA4 [Cellinker; PMID 19200257]
- MYC (Myc proto-oncogene protein) inhibits ITGA4 [SPIKE; PMID 17093053]
- PLA2G2A (Phospholipase A2, membrane associated) acts on ITGA4 [connectomeDB2020; PMID 25398877]
- PRKAR1A (cAMP-dependent protein kinase type I-alpha regulatory subunit) activates ITGA4 [HPRD, Wang; PMID 17369818]
- SPON2 (Spondin-2) acts on ITGA4 [connectomeDB2020; PMID 29440144]
- SPP1 (Osteopontin) activates ITGA4 [CellTalkDB, Fantom5, Ramilowski2015, Wang, connectomeDB2020, iTALK, talklr; PMID 19417209]
- TGM2 (Protein-glutamine gamma-glutamyltransferase 2) acts on ITGA4 [CellTalkDB, Fantom5, STRING, iTALK; PMID 32196115]
- THBS1 (Thrombospondin-1) activates ITGA4 [CellTalkDB, Cellinker, Fantom5, Ramilowski2015, STRING, Wang, connectomeDB2020, iTALK; PMID 14699013]
- THBS2 (Thrombospondin-2) activates ITGA4 [CellTalkDB, Cellinker, Fantom5, Ramilowski2015, STRING, Wang, connectomeDB2020, iTALK; PMID 14699013]
- VCAN (Versican core protein) acts on ITGA4 [CellTalkDB, Cellinker, Fantom5, HPRD, Ramilowski2015, iTALK; PMID 11083865]
- VEGFD (Vascular endothelial growth factor D) acts on ITGA4 [CellTalkDB, Fantom5, STRING, iTALK; PMID 32196115]
- VWF (von Willebrand factor) activates ITGA4 [Cellinker, Wang; PMID 10816592]
- ZBTB16 (Zinc finger and BTB domain-containing protein 16) acts on ITGA4 [SPIKE; PMID 16158049]
- Signalling regulators without a cited paper, each inhibits ITGA4: CBL [Wang]
- Signalling regulators without a cited paper, each activates ITGA4: CHAD, COL11A1, COL11A2, COL1A1, COL1A2, COL2A1, COL3A1, COL4A1, COL4A2, COL4A4, COL4A6, COL5A1, COL5A2, COL5A3, COL6A1, COL6A2, COL6A3, COL6A6, COMP, IBSP, LAMA1, LAMA2, LAMA3, LAMA4, LAMA5, LAMB1, LAMB2, LAMB3, LAMB4, LAMC1, LAMC2, LAMC3, PRKACB, PRKAR1B, RAP1A, RAP1B, RASSF5, RELN, RHOA, THBS3, THBS4, TNC, TNN, TNR, TNXB, VTN [Wang]
- Signalling regulators without a cited paper, each acts on ITGA4: PRKX, PRKY [HPRD, PhosphoSite, phosphoELM]
- FOXP3 (Forkhead box protein P3) regulates transcription of ITGA4 [HTRIdb; PMID 20554955]
- MITF (Microphthalmia-associated transcription factor) induces transcription of ITGA4 [TFactS; PMID 1999537]
- PAX6 (Paired box protein Pax-6) induces transcription of ITGA4 [Pavlidis2021; PMID 15161828]
- RUNX3 (Runt-related transcription factor 3) induces transcription of ITGA4 [ExTRI, GEREDB, NTNU.Curated; PMID 16164020]
- Transcription factors without a cited paper, each regulates transcription of ITGA4: ETS1 [ARACNe-GTEx, PAZAR, RegNetwork, TRED, DoRothEA confidence A]
- Phosphorylation at Ser1021 by PRKACA [HPRD, KEA, PhosphoSite, SIGNOR, phosphoELM; PMID 11533025, 18578522, 18707149, 20166139]; PRKX [HPRD, PhosphoSite, phosphoELM]; PRKY [HPRD, PhosphoSite, phosphoELM]
- Binding partners, no direction known: CXCR4 [HINT, InnateDB; PMID 17077324, 18448868]; EED [HPRD, InnateDB; PMID 9765275]; ITGA4 [HINT, HPRD, Lit-BM-17; PMID 14681217, 22232704, 9541595, 22623428]; ITGB1 [Adhesome, HINT, HPRD, IntAct, Lit-BM-17, SPIKE, Wang; PMID 10464311, 10694445, 1542691, 20159608, 7517944, 7523506, 8428973, 9685391, 14681217, 3546305, 11010812, 17145710]; ITGB7 [Adhesome, HINT, HPRD, IntAct, Lit-BM-17, SPIKE, Wang; PMID 12682249, 1542691, 22232704, 9040004, 14681217, 17145710]; LGALS8 [HINT, HPRD, InnateDB; PMID 10852818, 33961781, 18024965]; LGALS9 [HINT, InnateDB; PMID 18024965, 33961781]; LPXN [Adhesome, HPRD; PMID 10604475]; PXN [Adhesome, BioGRID, HINT, HPRD, IntAct, Wang; PMID 11533025, 11919182, 12234367, 10604475, 21173240]; TGFB1I1 [Adhesome, HPRD; PMID 10604475]

Intercellular roles and location: adhesion, cell adhesion, cell surface, extracellular, intracellular, matrix adhesion, plasma membrane, plasma membrane transmembrane, receptor, transmembrane